RHEA:62096: 2-(9Z-octadecenoyl)-sn-glycero-3-phosphate + H2O = 2-(9Z-octadecenoyl)-glycerol + phosphate

Left side:
- 2-(9Z-octadecenoyl)-sn-glycero-3-phosphate [2-oleoyl-sn-glycero-3-phosphate(2−)]: CHEBI:77593; formula C21H39O7P, charge -2; SMILES CCCCCCCC/C=C\CCCCCCCC(=O)O[C@H](CO)COP(=O)([O-])[O-]
- H2O [water]: CHEBI:15377; formula H2O, charge 0; SMILES O
Right side:
- 2-(9Z-octadecenoyl)-glycerol [2-oleoylglycerol]: CHEBI:73990; formula C21H40O4, charge 0; SMILES CCCCCCCC/C=C\CCCCCCCC(=O)OC(CO)CO
- phosphate [hydrogenphosphate]: CHEBI:43474; formula HO4P, charge -2; SMILES O=P([O-])([O-])O
Reaction SMILES (left to right): CCCCCCCC/C=C\CCCCCCCC(=O)O[C@H](CO)COP(=O)([O-])[O-].[H]O[H]>>CCCCCCCC/C=C\CCCCCCCC(=O)OC(CO)CO.O=P([O-])([O-])O
Status: approved, chemically balanced.
Specific form of: (9Z)-octadecenoyl-sn-glycero-3-phosphate + H2O = (9Z-octadecenoyl)-glycerol + phosphate (RHEA:50884)

Literature: PMID:10359651
